# The Snake Cytotoxin (SCT) Family (TC 1.C.74)

Transporter Classification Database family. Class 1: Channels/Pores; subclass 1.C: Pore-Forming Toxins (Proteins and Peptides). Superfamily: Aerolysin Superfamily.

The Snake Cytotoxin (SCT) (the SwissProt Snake Toxin) Family is a huge family of cytotoxins produced in the venomous glands of various snakes. These proteins are usually 80-100 residues long and have a single N-terminal TMS. Cobra cardiotoxins induce membrane leakage and cell death. CTXA3 is the major cardiotoxin from Taiwan cobra venom. It is internalized into mitochondria. CTXA3 binds to sulfatides (sulfogalactosyl ceamides) in the plasma membrane and forms transmembrane beta-sheet pores. The structure of CTXA3 in complexation with sulfatides in a membrane-like environment has been solved to 2.3 Å resolution, and the mode of toxin insertion into the plasma membrane has been predicted (Wang et al., 2006). A lipid-mediated toxin translocation mechanism has been proposed (Wang et al., 2006). α-bungarotoxin, a homologue of cobra cardiotoxin, binds to and inhibits the acetylcholine receptor (TC #1.A.9). Its 3-dimensional structure is also known.

Sulfatides induce CTX A3 oligomerization in sulfatide containing phosphatidylcholine (PC) vesicles to form transient pores with pore size and lifetime in the range of about 30 A and 10-2 s, respectively (Tjong et al., 2007). Reorientation of sulfatide is needed for CTX A3 dimer formation.

The reaction catalyzed by transporting snake toxins is:

ions and small molecules (in) → ions and small molecules (out)